LYS4 (SGD:S000002642)
GO-CAM causal activity model. Organism: Saccharomyces cerevisiae S288C.

Annotated activities:
- LYS4 has homoaconitate hydratase activity [sequence alignment: PMID 9268014]
- LYS4 acts in L-lysine biosynthetic process [mutant phenotype: PMID 2507177]
Other statements:
- LYS4 (located in mitochondrion) [high throughput direct assay: PMID 24769239]